Complex: KAT2A-Oxoglutarate dehydrogenase complex
Species: Homo sapiens
Database: CORUM
Synonyms: KAT2A-alpha-Ketoglutarate dehydrogenase complex
Functions: nucleus
Cell line: U251 cells
Purification: coimmunoprecipitation
Reference: PMID 29211711

Subunits (4):
- KAT2A (lysine acetyltransferase 2A): Histone acetyltransferase KAT2A
- DLD (dihydrolipoamide dehydrogenase): Dihydrolipoyl dehydrogenase, mitochondrial
- OGDH (oxoglutarate dehydrogenase): 2-oxoglutarate dehydrogenase complex component E1
- DLST (dihydrolipoamide S-succinyltransferase): Dihydrolipoyllysine-residue succinyltransferase component of 2-oxoglutarate dehydrogenase complex, mitochondrial
